V-type H+-transporting ATPase subunit a
KEGG ortholog K02154
Symbol: ATPeV0A, ATP6N

Pathways
* Oxidative phosphorylation (map00190)
* Metabolic pathways (map01100)
* Lysosome (map04142)
* Phagosome (map04145)
* Synaptic vesicle cycle (map04721)
* Collecting duct acid secretion (map04966)
* Vibrio cholerae infection (map05110)
* Epithelial cell signaling in Helicobacter pylori infection (map05120)
* Tuberculosis (map05152)
* Human papillomavirus infection (map05165)
* Rheumatoid arthritis (map05323)

Modules
* V-type ATPase, eukaryotes (M00160)

Diseases
* Distal renal tubular acidosis (H00428)
* Osteopetrosis (H00436)
* Cutis laxa (H00557)
* Early infantile epileptic encephalopathy (H00606)
* Renal tubular acidosis (H02310)
* Neurodevelopmental disorder with epilepsy and brain atrophy (H03040)

Functional classification
* KEGG Orthology (KO) > Brite Hierarchies > Protein families: signaling and cellular processes > Exosome
* Exosome > Exosomal proteins > Exosomal proteins of other body fluids (saliva and urine)

Genes in model organisms
* Homo sapiens (human): TCIRG1, ATP6V0A2, ATP6V0A4, ATP6V0A1
* Mus musculus (house mouse): Atp6v0a1, Atp6v0a4, Atp6v0a2, Tcirg1
* Drosophila melanogaster (fruit fly): Vha100-5, Vha100-1, Vha100-2, Vha100-3, Vha100-4
* Caenorhabditis elegans (nematode): vha-7, vha-5, vha-6, unc-32
* Saccharomyces cerevisiae (budding yeast): STV1, VPH1
* Arabidopsis thaliana (thale cress): VHA-A2, VHA-A1, VHA-A3
* Rattus norvegicus (rat): Atp6v0a2, Tcirg1, Atp6v0a4, Atp6v0a1
* Danio rerio (zebrafish): tcirg1a, si:ch73-173p19.2, atp6v0a1a, tcirg1b, atp6v0a1b, atp6v0a2b, atp6v0a2a
* Schizosaccharomyces pombe (fission yeast): vph1
* Oryza sativa japonica (Japanese rice): 4327412, 4332270, 4348218

Cross-references
* COG: COG1269
* TC: 3.A.2.2

References
* Cipriano DJ et al. Structure and regulation of the vacuolar ATPases. Biochim Biophys Acta 1777:599-604 (2008) doi:10.1016/j.bbabio.2008.03.013
* Jefferies KC et al. Function, structure and regulation of the vacuolar (H+)-ATPases. Arch Biochem Biophys 476:33-42 (2008) doi:10.1016/j.abb.2008.03.025
* Li YP et al. Molecular cloning and characterization of a putative novel human osteoclast-specific 116-kDa vacuolar proton pump subunit. Biochem Biophys Res Commun 218:813-21 (1996) PMID:8579597
